RHEA:55336: flavonoid 3',5'-methyltransferase

Enzyme classification: EC 2.1.1.267, flavonoid 3',5'-methyltransferase
Equation: a 5'-hydroxy-3'-methoxyflavone + S-adenosyl-L-methionine = a 3',5'-dimethoxyflavone + S-adenosyl-L-homocysteine + H(+)
Left side:
- a 5'-hydroxy-3'-methoxyflavone [5'-hydroxy-3'-methoxyflavone]: CHEBI:138731; formula C16H4O4R8, charge 0; SMILES *c1c(O)c(*)c(-c2oc3c(*)c(*)c(*)c(*)c3c(=O)c2*)c(*)c1OC
- S-adenosyl-L-methionine [S-adenosyl-L-methionine zwitterion]: CHEBI:59789; formula C15H23N6O5S, charge 1; SMILES C[S+](CC[C@H]([NH3+])C(=O)[O-])C[C@H]1O[C@@H](n2cnc3c(N)ncnc32)[C@H](O)[C@@H]1O
Right side:
- a 3',5'-dimethoxyflavone [3',5'-dimethoxyflavone]: CHEBI:138732; formula C17H6O4R8, charge 0; SMILES *c1c(OC)c(*)c(-c2oc3c(*)c(*)c(*)c(*)c3c(=O)c2*)c(*)c1OC
- S-adenosyl-L-homocysteine [S-adenosyl-L-homocysteine zwitterion]: CHEBI:57856; formula C14H20N6O5S, charge 0; SMILES Nc1ncnc2c1ncn2[C@@H]1O[C@H](CSCC[C@H]([NH3+])C(=O)[O-])[C@@H](O)[C@H]1O
- H(+) [hydron]: CHEBI:15378; formula H, charge 1; SMILES [H+]
Reaction SMILES (left to right): *C1=C(*)C2=C(C(=O)C(*)=C(C3=C(*)C(OC)=C(*)C(O)=C3*)O2)C(*)=C1*.C[S+](CC[C@H]([NH3+])C(=O)[O-])C[C@H]1O[C@@H](N2C=NC3=C2N=CN=C3N)[C@H](O)[C@@H]1O>>*C1=C(*)C2=C(C(=O)C(*)=C(C3=C(*)C(OC)=C(*)C(OC)=C3*)O2)C(*)=C1*.NC1=NC=NC2=C1N=CN2[C@@H]1O[C@H](CSCC[C@H]([NH3+])C(=O)[O-])[C@@H](O)[C@H]1O.[H+]
Status: approved, chemically balanced.
Cross-references: MetaCyc RXN-13956
General form of 1 reaction(s):
- laricitrin + S-adenosyl-L-methionine = syringetin + S-adenosyl-L-homocysteine + H(+) (RHEA:25633)

Enzymes curated in Swiss-Prot (1 proteins, 1 organisms):
- Solanum habrochaites (Wild tomato) (Lycopersicon hirsutum): MOMT1, Myricetin 3'/5'-O-methyltransferase 1 (F2YTN4; experimental; PMID:21343428)

Literature: PMID:20580386, PMID:12482447, PMID:19525322
